Twnk (MGI:MGI:2137410)
Organism: Mus musculus
Type: Gene Ontology causal activity model

Annotated activities:
- Twnk has DNA helicase activity [PMID 11431692]
- Twnk acts causally upstream of or within DNA replication [PMID 11431692]
Other statements:
- Twnk (located in mitochondrion) [PMID 11431692]